Possible Homo sapiens genes, matched automatically to the figure's text: ATF6, ATF4, EIF2A, XBP1

Caption: Major pathways of UPR activation under endoplasmic reticulum stress. Endoplasmic reticulum stress (ERS) triggers autophosphorylation of the IRE1α kinase, promoting the splicing of X-box binding protein 1 (XBP1) mRNA to generate the spliced form, XBP1s. XBP1s acts as a transcription factor to activate genes involved in the unfolded protein response (UPR). IRE1α can also degrade various mRNAs through the regulated IRE1-dependent decay (RIDD) pathway to alleviate protein load. In addition, IRE1 may induce renal cell apoptosis via the JNK pathway. MiR-124 can bind to the 3’UTR of IRE1α and downregulate its expression, thereby inhibiting the IRE1/XBP1 pathway and reducing ERS and apoptosis. The PERK pathway is activated through homodimerization and autophosphorylation of its luminal domain. Activated PERK phosphorylates eukaryotic initiation factor 2α (eIF2α), leading to a temporary attenuation of protein synthesis. Phosphorylation of eIF2α also promotes the translation of activating transcription factor 4 (ATF4), which induces the expression of C/EBP homologous protein (CHOP), a key pro-apoptotic transcription factor. Under non-stressed conditions, ATF6 (a type II transmembrane protein) is mainly localized to the ER membrane. Upon ER stress, ATF6 translocates to the Golgi apparatus, where it is sequentially cleaved by Site-1 protease (S1P) and Site-2 protease (S2P). The cleaved active fragment then translocates to the nucleus, where it functions as a transcription factor to initiate the transcription of UPR-related genes, thereby modulating downstream targets of the UPR
Paper: Oxidative stress and endoplasmic reticulum stress in acute kidney injury: mechanistic crosstalk and therapeutic modulation. Xiaoqi Xu, et al. Front Med (Lausanne). 2026 May 01;13(NA). PMC13175873, F1
Pathway figure: Major pathways of UPR activation under endoplasmic reticulum stress
